Organism: Bacillus licheniformis DSM 13
Source: RegPrecise 3
Regulator type: RNA regulatory element
Size: 4 genes in 1 operons
Method: comparative genomics reconstruction; positions are relative to the first gene's start codon

Regulated operons:
Operon srfAA-srfAB-srfAC-srfAD
  Element: GCAGATAAAGGCAAA... at -269 (score 69.6)
  srfAA (BLi00401): Surfactin synthetase subunit 1
  srfAB (BLi00402): Surfactin synthetase subunit 2
  srfAC (BLi00403): Surfactin synthetase subunit 1
  srfAD (BLi00404): Surfactin synthetase thioesterase subunit (EC 3.1.2.-)

Regulon: GEMM_RNA_motif regulon
Biological process: Second messenger response
Effector: Cyclic diguanylate
Regulator family: RF01051
Regulog: GEMM_RNA_motif - Bacillales
